Organism: Corynebacterium glutamicum (strain ATCC 13032 / DSM 20300 / JCM 1318 / BCRC 11384 / CCUG 27702 / LMG 3730 / NBRC 12168 / NCIMB 10025 / NRRL B-2784 / 534)

Sub-pathway: L-histidine from 5-phospho-alpha-D-ribose 1-diphosphate
Step 1 of 9: ATP phosphoribosyltransferase, gene hisG (Cgl1504), UniProt Q9Z472, EC 2.4.2.17
  1-(5-phospho-beta-D-ribosyl)-ATP + diphosphate = 5-phospho-alpha-D-ribose 1-diphosphate + ATP [RHEA:18473]
  Cofactors: Mg(2+)
  Regulation: Feedback inhibited by histidine.
  Location: Cytoplasm
  Function: Catalyzes the condensation of ATP and 5-phosphoribose 1-diphosphate to form N'-(5'-phosphoribosyl)-ATP (PR-ATP). Has a crucial role in the pathway because the rate of histidine biosynthesis seems to be controlled primarily by regulation of HisG enzymatic activity (By similarity).
Step 2 of 9: Phosphoribosyl-ATP pyrophosphatase, gene hisE (Cgl1505), UniProt Q9Z471, EC 3.6.1.31
  1-(5-phospho-beta-D-ribosyl)-ATP + H2O = 1-(5-phospho-beta-D-ribosyl)-5'-AMP + diphosphate + H(+) [RHEA:22828]
  Location: Cytoplasm
Step 3 of 9: Phosphoribosyl-AMP cyclohydrolase, gene hisI (Cgl2093), UniProt Q8NNT9, EC 3.5.4.19
  1-(5-phospho-beta-D-ribosyl)-5'-AMP + H2O = 1-(5-phospho-beta-D-ribosyl)-5-[(5-phospho-beta-D-ribosylamino)methylideneamino]imidazole-4-carboxamide [RHEA:20049]
  Cofactors: Mg(2+), Zn(2+)
  Location: Cytoplasm
  Evidence for the pathway: by sequence model
Step 4 of 9: 1-(5-phosphoribosyl)-5-[(5-phosphoribosylamino)methylideneamino] imidazole-4-carboxamide isomerase, gene hisA (Cgl2096), UniProt O68602, EC 5.3.1.16
  1-(5-phospho-beta-D-ribosyl)-5-[(5-phospho-beta-D-ribosylamino)methylideneamino]imidazole-4-carboxamide = 5-[(5-phospho-1-deoxy-D-ribulos-1-ylimino)methylamino]-1-(5-phospho-beta-D-ribosyl)imidazole-4-carboxamide [RHEA:15469]
  Location: Cytoplasm
Step 5 of 9: Imidazole glycerol phosphate synthase subunit HisF, gene hisF (Cgl2094), UniProt O31139, EC 4.3.2.10
  5-[(5-phospho-1-deoxy-D-ribulos-1-ylimino)methylamino]-1-(5-phospho-beta-D-ribosyl)imidazole-4-carboxamide + L-glutamine = D-erythro-1-(imidazol-4-yl)glycerol 3-phosphate + 5-amino-1-(5-phospho-beta-D-ribosyl)imidazole-4-carboxamide + L-glutamate + H(+) [RHEA:24793]
  Location: Cytoplasm
Step 5 of 9: Imidazole glycerol phosphate synthase subunit HisH, gene hisH (Cgl2097), UniProt O69043, EC 4.3.2.10, 3.5.1.2
  5-[(5-phospho-1-deoxy-D-ribulos-1-ylimino)methylamino]-1-(5-phospho-beta-D-ribosyl)imidazole-4-carboxamide + L-glutamine = D-erythro-1-(imidazol-4-yl)glycerol 3-phosphate + 5-amino-1-(5-phospho-beta-D-ribosyl)imidazole-4-carboxamide + L-glutamate + H(+) [RHEA:24793]
  L-glutamine + H2O = L-glutamate + NH4(+) [RHEA:15889]
  Location: Cytoplasm
Step 6 of 9: Imidazoleglycerol-phosphate dehydratase, gene hisB (Cgl2100), UniProt Q9KJU3, EC 4.2.1.19
  D-erythro-1-(imidazol-4-yl)glycerol 3-phosphate = 3-(imidazol-4-yl)-2-oxopropyl phosphate + H2O [RHEA:11040]
  Location: Cytoplasm
  Evidence for the pathway: by sequence model
Step 7 of 9: Histidinol-phosphate aminotransferase, gene hisC (Cgl2101), UniProt Q9KJU4, EC 2.6.1.9
  L-histidinol phosphate + 2-oxoglutarate = 3-(imidazol-4-yl)-2-oxopropyl phosphate + L-glutamate [RHEA:23744]
  Cofactors: pyridoxal 5'-phosphate
  Evidence for the pathway: by sequence model
Step 8 of 9: Histidinol-phosphatase, gene hisN (Cgl0799), UniProt Q8NS80, EC 3.1.3.15
  L-histidinol phosphate + H2O = L-histidinol + phosphate [RHEA:14465] PMID:16901339
  Cofactors: Mg(2+)
  Function: Catalyzes the dephosphorylation of histidinol-phosphate to histidinol, the direct precursor of histidine.
  Evidence for the pathway: experimental (PMID:16901339)
Step 9 of 9: Histidinol dehydrogenase, gene hisD (Cgl2102), UniProt Q8NNT5, EC 1.1.1.23
  L-histidinol + 2 NAD(+) + H2O = L-histidine + 2 NADH + 3 H(+) [RHEA:20641]
  Cofactors: Zn(2+)
  Function: Catalyzes the sequential NAD-dependent oxidations of L-histidinol to L-histidinaldehyde and then to L-histidine.
  Evidence for the pathway: by sequence model

Pathway: L-histidine biosynthesis (amino-acid biosynthesis) in Corynebacterium glutamicum (strain ATCC 13032 / DSM 20300 / JCM 1318 / BCRC 11384 / CCUG 27702 / LMG 3730 / NBRC 12168 / NCIMB 10025 / NRRL B-2784 / 534).
